MNXR203995: reaction in the MetaNetX namespace

Reaction: 3-Hydroxymorphinan O-Glucuronide (MNXM1560278) [side 1] = 3-Hydroxymorphinan O-Glucuronide (MNXM1560278) [side 2]
Mass and charge balanced. Transport between compartments.

The same reaction in each source database:
- VMH 3OH_MXN_GLCt: 3-Hydroxymorphinan O-Glucuronide [extracellular] => 3-Hydroxymorphinan O-Glucuronide [cytosol]
- VMH 3OH_MXN_GLCtex: 3-Hydroxymorphinan O-Glucuronide [extracellular] => 3-Hydroxymorphinan O-Glucuronide [periplasm]
